Organism: Homo sapiens

Regulation collected from pathway and interaction resources:
PAX6 (Paired box protein Pax-6) activates [this gene product] [SPIKE; PMID 20027618]
Signalling regulators without a cited paper, each inhibits [this gene product]: FST [KEGG]; MAX, MYC [Wang]
GLI1 (Transcription activator GLI1) induces transcription of [this gene product] [ExTRI, NTNU.Curated, TFactS, TRRUST, DoRothEA confidence A; PMID 16328026, 17035233, 19930158]
DNMT1 (DNA (cytosine-5)-methyltransferase 1) induces transcription of [this gene product] [ExTRI, TRRUST, DoRothEA confidence D; PMID 23770846, 24374650]
MYC (Myc proto-oncogene protein) represses transcription of [this gene product] [ENCODE-distal, ExTRI, SIGNOR, TRRUST, DoRothEA confidence D; PMID 17485441, 20697356]
ZEB2 (Zinc finger E-box-binding homeobox 2) represses transcription of [this gene product] [ExTRI, GEREDB, NTNU.Curated; PMID 17644613, 19424592]
DNMT3A (DNA (cytosine-5)-methyltransferase 3A) induces transcription of [this gene product] [TRRUST; PMID 24374650]
EZH2 (Histone-lysine N-methyltransferase EZH2) induces transcription of [this gene product] [ExTRI, TRRUST; PMID 21515604]
FOXO1 (Forkhead box protein O1) induces transcription of [this gene product] [TFactS; PMID 19896444]
FOXO3 (Forkhead box protein O3) induces transcription of [this gene product] [TFactS; PMID 19896444]
HDAC1 (Histone deacetylase 1) represses transcription of [this gene product] [TRRUST; PMID 23770846]
hsa-miR-27a targets the mRNA of [this gene product] [miRTarBase; PMID 28099945, 28401000, 32484208]
hsa-miR-1260b targets the mRNA of [this gene product] [miRTarBase, ncRDeathDB; PMID 23591200, 24504368]
hsa-miR-127 targets the mRNA of [this gene product] [miRTarBase; PMID 24517116]
hsa-miR-196a-3p targets the mRNA of [this gene product] [miRTarBase; PMID 31609675]
hsa-miR-206 targets the mRNA of [this gene product] [miRTarBase; PMID 27043663]
Binding partners, no direction known: PPP1CC [HINT, Lit-BM-17; PMID 17123353, 21382349]

Intercellular roles and location: adhesion, cell adhesion, ecm, extracellular, intracellular, ligand regulator, plasma membrane, receptor, secreted
SIGNOR pathways: WNT Signaling
NetPath pathways: Wnt
SignaLink pathways: WNT

Target: SFRP1
Identifier: Q8N474
Protein name: Secreted frizzled-related protein 1